ACOX1 (Peroxisomal acyl-coenzyme A oxidase 1, Q15067, 1), Homo sapiens

Lipid metabolism enzyme curated in SwissLipids (SLP:000000536). Curated reactions: 6.

- hexadecanoyl-CoA + O2 => H2O2 + (2E)-hexadecenoyl-CoA [RHEA:40168]
- O2 + dodecanoyl-CoA => (2E)-dodecenoyl-CoA + H2O2 [RHEA:40172]
- O2 + octanoyl-CoA => (2E)-octenoyl-CoA + H2O2 [RHEA:40176]
- decanoyl-CoA + O2 => (2E)-decenoyl-CoA + H2O2 [RHEA:40180]
- O2 + tetradecanoyl-CoA => H2O2 + (2E)-tetradecenoyl-CoA [RHEA:40184]
- O2 + hexadecanedioyl-CoA => (2E)-hexadecenedioyl-CoA + H2O2 [RHEA:40276]